S1a-S4a:*+*-C8y+O3c:C1b-C1b
KEGG reaction class RC03324 (atom-type changes at the reaction centre, the different atoms and the matched atoms)

Substrate-product pairs
L-Cysteine / S-(L-Histidin-5-yl)-L-cysteine S-oxide
L-Cysteine / S-(Hercyn-2-yl)-L-cysteine S-oxide
gamma-L-Glutamyl-L-cysteine / gamma-L-Glutamyl-S-(hercyn-2-yl)-L-cysteine S-oxide

Reactions
Hercynine + gamma-L-Glutamyl-L-cysteine + Oxygen <=> gamma-L-Glutamyl-S-(hercyn-2-yl)-L-cysteine S-oxide + H2O (R11013)
Hercynine + L-Cysteine + Oxygen <=> S-(Hercyn-2-yl)-L-cysteine S-oxide + H2O (R11014)
L-Histidine + L-Cysteine + Oxygen <=> S-(L-Histidin-5-yl)-L-cysteine S-oxide + H2O (R11015)

Orthologs
gamma-glutamyl hercynylcysteine S-oxide synthase [EC:1.14.99.50] (K18912)
L-histidine Nalpha-methyltransferase / hercynylcysteine S-oxide synthase [EC:2.1.1.44 1.21.3.10] (K20246)
